Organism: Pseudomonas putida (strain ATCC 47054 / DSM 6125 / CFBP 8728 / NCIMB 11950 / KT2440)

Member: (R)-3-hydroxydecanoyl-ACP:CoA transacylase, gene phaG (PP_1408), UniProt O85207, EC 2.4.1.-
  Function: Catalyzes the transfer of the acyl moiety from in vitro synthesized 3-hydroxydecanoyl-CoA to acyl carrier protein.

Pathway: polyhydroxyalkanoate biosynthesis (polyester biosynthesis) in Pseudomonas putida (strain ATCC 47054 / DSM 6125 / CFBP 8728 / NCIMB 11950 / KT2440).
